Curated chemical-gene interactions, Comparative Toxicogenomics Database
Organism: Homo sapiens

The compound results in decreased activity of protein:
- AKR1C1, AKR1C2, AKR1C3 (PMID 26362498)
- ABCB11 (PMID 23956101)

Compound: gliquidone (MeSH C010969)
